Organisms with evidence: Niallia circulans, Streptomyces fradiae, Streptomyces kanamyceticus
Source: MetaCyc
The source copy stores no step order; order and directions below are inferred from shared metabolites.

Steps:
1. D-glucopyranose 6-phosphate => 2-deoxy-L-scyllo-inosose + phosphate (EC 4.2.3.124)
   enzyme: 2-deoxy-scyllo-inosose synthase [Bacillus circulans], encoded by btrC (Q9S5E2); cofactors: NAD+, Co2+
   enzyme: 2-deoxy-scyllo-inosose synthase [Streptomyces fradiae], encoded by neoC (Q53U19); cofactors: NADH, Co2+
   enzyme: 2-deoxy-scyllo-inosose synthase [Streptomyces kanamyceticus], encoded by kanC (Q6L738); cofactors: NAD+, Co2+
2. L-glutamine + 2-deoxy-L-scyllo-inosose <=> 2-oxoglutaramate + 2-deoxy-scyllo-inosamine (EC 2.6.1.100)
   enzyme: L-glutamine:2-deoxy-scyllo-inosose aminotransferase [Streptomyces kanamyceticus], encoded by kanB (Q6L739)
   enzyme: L-glutamine:2-deoxy-scyllo-inosose aminotransferase [Bacillus circulans], encoded by btrR (Q8G8Y2); cofactors: pyridoxal 5'-phosphate
   enzyme: L-glutamine:2-deoxy-scyllo-inosose aminotransferase [Streptomyces fradiae], encoded by neoB (Q53U20); cofactors: pyridoxal 5'-phosphate
3. 2-deoxy-scyllo-inosamine + NAD(P)+ => 3-amino-2,3-dideoxy-scyllo-inosose + NAD(P)H + H+ (EC 1.1.1.329)
   enzyme: 2-deoxy-scyllo-inosamine dehydrogenase [Streptomyces fradiae], encoded by neoA (Q53U21); cofactors: Zn2+
   enzyme: 2-deoxy-scyllo-inosamine dehydrogenase [Streptomyces kanamyceticus], encoded by kanE (Q6L743)
4. L-glutamine + 3-amino-2,3-dideoxy-scyllo-inosose <=> 2-oxoglutaramate + 2-deoxystreptamine (EC 2.6.1.101)
   enzyme: L-glutamine:5-amino-2,3,4-trihydroxycyclohexanone aminotransferase [Streptomyces kanamyceticus], encoded by kanB (Q6L739)
   enzyme: L-glutamine:5-amino-2,3,4-trihydroxycyclohexanone aminotransferase [Bacillus circulans], encoded by btrR (Q8G8Y2)
   enzyme: L-glutamine:5-amino-2,3,4-trihydroxycyclohexanone aminotransferase [Streptomyces fradiae], encoded by neoB (Q53U20); cofactors: pyridoxal 5'-phosphate
5. UDP-N-acetyl-α-D-glucosamine + 2-deoxystreptamine => H+ + 2'-N-acetylparomamine + UDP (EC 2.4.1.283)
   enzyme: 2-deoxystreptamine N-acetyl-D-glucosaminyltransferase [Streptomyces fradiae], encoded by neoD (Q53U18)
   enzyme: 2-deoxystreptamine N-acetyl-D-glucosaminyltransferase [Bacillus circulans], encoded by btrM (Q4H4F8)
   enzyme: 2-deoxystreptamine N-acetyl-D-glucosaminyltransferase [Streptomyces kanamyceticus], encoded by kanF (Q65CC1)
6. 2'-N-acetylparomamine + H2O => paromamine + acetate (EC 3.5.1.112)
   enzyme: 2'-N-acetylparomamine deacetylase [Streptomyces kanamyceticus], encoded by kanN (Q6L734)
   enzyme: 2'-N-acetylparomamine deacetylase [Bacillus circulans], encoded by btrD (Q4H4F3)
   enzyme: 2'-N-acetylparomamine deacetylase [Streptomyces fradiae], encoded by neoL (Q53U10)

Genes (14): btrC, neoC, kanC, kanB, btrR, neoB, neoA, kanE, neoD, btrM, kanF, kanN, btrD, neoL

Pathway name: paromamine biosynthesis I

Identifier: PWY-7014
Pathway class: Paromamine Biosynthesis
Part of: kanamycin biosynthesis; superpathway of neomycin biosynthesis
Expected taxonomic range: Actinobacteria
